A compound

Properties:
* Formula: C40H36O12
* Exact mass: 708.2207
* Mol weight: 708.70

Classification:
* Phytochemical compounds > Flavonoids > Complex flavonoids > Diels-Alder adduct of chalcone

The compound described above: Sanggenon C
KEGG compound C09834

Cross-references:
* CAS: 80651-76-9
* PubChem: 12022
* ChEBI: 9020
* KNApSAcK: C00001000
* J-GLOBAL: J47.924A
